# 4-amino-5-aminomethyl-2-methylpyrimidine aminohydrolase
KEGG reaction R09993

## Equation
4-Amino-5-aminomethyl-2-methylpyrimidine + H2O <=> 4-Amino-5-hydroxymethyl-2-methylpyrimidine + Ammonia

## Compounds
H2O (C00001, H2O)
Ammonia (C00014, NH3)
4-Amino-5-hydroxymethyl-2-methylpyrimidine (C01279, C6H9N3O)
4-Amino-5-aminomethyl-2-methylpyrimidine (C20267, C6H10N4)

## Substrate-product pairs
4-Amino-5-hydroxymethyl-2-methylpyrimidine / 4-Amino-5-aminomethyl-2-methylpyrimidine (RC02832)

## Pathways
Thiamine metabolism (map00730)
Metabolic pathways (map01100)

## Enzymes
aminopyrimidine aminohydrolase (EC 3.5.99.2)
(EC 3.5.99.-)

## Orthologs
hydroxymethylpyrimidine/phosphomethylpyrimidine kinase / thiaminase (THI20, K00877): budding yeast THI20, THI21
thiaminase (transcriptional activator TenA) (tenA, K03707)
formylaminopyrimidine deformylase / aminopyrimidine aminohydrolase (TENA_E, K20896): Arabidopsis AT3G16990
thiamine phosphate phosphatase / amino-HMP aminohydrolase (TH2, K22911): Arabidopsis AT5G32470

## Cross-references
RHEA: 31802
